Biotin biosynthesis in Shewanella halifaxensis (strain HAW-EB4)

Class: Cofactor biosynthesis

Sub-pathway: biotin from 7,8-diaminononanoate
Step 2 of 2: Biotin synthase, gene bioB (Shal_2477), UniProt B0TJN8, EC 2.8.1.6
  (4R,5S)-dethiobiotin + (sulfur carrier)-SH + 2 reduced [2Fe-2S]-[ferredoxin] + 2 S-adenosyl-L-methionine = (sulfur carrier)-H + biotin + 2 5'-deoxyadenosine + 2 L-methionine + 2 oxidized [2Fe-2S]-[ferredoxin] [RHEA:22060]
  Cofactors: [4Fe-4S] cluster, [2Fe-2S] cluster
  Evidence for the pathway: by sequence model
